Compound: Thelepin
KEGG compound C17100

Properties:
Formula: C14H9Br3O3
Exact mass: 461.8102
Mol weight: 464.9315

Cross-references:
CAS: 52498-93-8
PubChem: 96023573
ChEBI: 80926
NIKKAJI: J133.591J
